PKA
Canis lupus familiaris, iPTMnet

Note: the organism is that of the substrates

Substrates (phosphorylation sites) (3):
- FXYD1 (FXYD domain containing ion transport regulator 1): S83 (UniProt); S88 (UniProt); PMID 16943195
- PLN (phospholamban): S16 (UniProt); PMID 2544595
- VASP (vasodilator stimulated phosphoprotein): S160 (UniProt); PMID 15096524
